RHEA:18189: starch synthase (part 2 of 2)

Enzyme classification: EC 2.4.1.21, starch synthase
Equation: [(1->4)-alpha-D-glucosyl](n) + ADP-alpha-D-glucose = [(1->4)-alpha-D-glucosyl](n+1) + ADP + H(+)
Left side:
- [(1->4)-alpha-D-glucosyl](n): POLYMER:9584; formula H2O(C6H10O5)n, charge (0)(0)n; polymer of CHEBI:15444
- ADP-alpha-D-glucose [ADP α-D-glucoside(2−)]: CHEBI:57498; formula C16H23N5O15P2, charge -2; SMILES Nc1ncnc2c1ncn2[C@@H]1O[C@H](COP(=O)([O-])OP(=O)([O-])O[C@H]2O[C@H](CO)[C@@H](O)[C@H](O)[C@H]2O)[C@@H](O)[C@H]1O
Right side:
- [(1->4)-alpha-D-glucosyl](n+1): POLYMER:9587; formula H2O(C6H10O5)n+1, charge (0)(0)n+1; polymer of CHEBI:15444
- ADP [ADP(3−)]: CHEBI:456216; formula C10H12N5O10P2, charge -3; SMILES Nc1ncnc2c1ncn2[C@@H]1O[C@H](COP(=O)([O-])OP(=O)([O-])[O-])[C@@H](O)[C@H]1O
- H(+) [hydron]: CHEBI:15378; formula H, charge 1; SMILES [H+]
Status: approved, chemically balanced.
Gene Ontology function: GO:0009011 alpha-1,4-glucan glucosyltransferase (ADP-glucose donor) activity
Cross-references: EcoCyc GLYCOGENSYN-RXN; MetaCyc GLYCOGENSYN-RXN; KEGG R02421
Specific form of: an NDP-alpha-D-glucose + [(1->4)-alpha-D-glucosyl](n) = [(1->4)-alpha-D-glucosyl](n+1) + a ribonucleoside 5'-diphosphate + H(+) (RHEA:15873)

- Methylocella silvestris (strain DSM 15510 / CIP 108128 / LMG 27833 / NCIMB 13906 / BL2): glgA, Glycogen synthase (B8EN59; by sequence model)
- Methylococcus capsulatus (strain ATCC 33009 / NCIMB 11132 / Bath): glgA2, Glycogen synthase 2 (Q604D9; by sequence model); glgA1, Glycogen synthase 1 (Q608L4; by sequence model)
- Moorella thermoacetica (strain ATCC 39073 / JCM 9320): glgA, Glycogen synthase (Q2RH55; by sequence model)
- Mycoplasma mobile (strain ATCC 43663 / 163K / NCTC 11711) (Mesomycoplasma mobile): glgA, Glycogen synthase (Q6KHP2; by sequence model)
- Myxococcus xanthus (strain DK1622): glgA, Glycogen synthase (Q1DCS0; by sequence model)
- Natranaerobius thermophilus (strain ATCC BAA-1301 / DSM 18059 / JW/NM-WN-LF): glgA, Glycogen synthase (B2A6E4; by sequence model)
- Nitratidesulfovibrio vulgaris (strain ATCC 29579 / DSM 644 / CCUG 34227 / NCIMB 8303 / VKM B-1760 / Hildenborough) (Desulfovibrio vulgaris): glgA, Glycogen synthase (Q729V4; by sequence model)
- Nitratidesulfovibrio vulgaris (strain DP4) (Desulfovibrio vulgaris): glgA, Glycogen synthase (A1VC53; by sequence model)
- Nitratidesulfovibrio vulgaris (strain DSM 19637 / Miyazaki F) (Desulfovibrio vulgaris): glgA, Glycogen synthase (B8DL94; by sequence model)
- Nitrosococcus oceani (strain ATCC 19707 / BCRC 17464 / JCM 30415 / NCIMB 11848 / C-107): glgA2, Glycogen synthase 2 (Q3JD12; by sequence model); glgA1, Glycogen synthase 1 (Q3JEW3; by sequence model)
- Nitrosomonas europaea (strain ATCC 19718 / CIP 103999 / KCTC 2705 / NBRC 14298): glgA, Glycogen synthase (Q82SP3; by sequence model)
- Nitrosomonas eutropha (strain DSM 101675 / C91 / Nm57): glgA, Glycogen synthase (Q0AIE6; by sequence model)
- Nitrosospira multiformis (strain ATCC 25196 / NCIMB 11849 / C 71): glgA, Glycogen synthase (Q2YB48; by sequence model)
- Nostoc punctiforme (strain ATCC 29133 / PCC 73102): glgA, Glycogen synthase (B2J471; by sequence model)
- Nostoc sp. (strain PCC 7120 / SAG 25.82 / UTEX 2576): glgA1, Glycogen synthase 1 (Q8YVU5; by sequence model); glgA2, Probable glycogen synthase 2 (Q8Z0Q9)
- Novosphingobium aromaticivorans (strain ATCC 700278 / DSM 12444 / CCUG 56034 / CIP 105152 / NBRC 16084 / F199): glgA, Glycogen synthase (Q2G7S7; by sequence model)
- Oceanobacillus iheyensis (strain DSM 14371 / CIP 107618 / JCM 11309 / KCTC 3954 / HTE831): glgA, Glycogen synthase (Q8ET54; by sequence model)
- Oleidesulfovibrio alaskensis (strain ATCC BAA-1058 / DSM 17464 / G20) (Desulfovibrio alaskensis): glgA, Glycogen synthase (Q30Z13; by sequence model)
- Opitutus terrae (strain DSM 11246 / JCM 15787 / PB90-1): glgA, Glycogen synthase (B1ZUX5; by sequence model)
- Oryza sativa subsp. indica (Rice): OsI_021017, Soluble starch synthase 1, chloroplastic/amyloplastic (A2Y9M4); SSII-3, Soluble starch synthase 2-3, chloroplastic/amyloplastic (P0C586)
- Oryza sativa subsp. japonica (Rice): SSIIIA, Soluble starch synthase 3a, chloroplastic/amyloplastic (A0A0P0XCU3; curator inference); SSII-3, Soluble starch synthase 2-3, chloroplastic/amyloplastic (Q0DDE3); SS1, Soluble starch synthase 1, chloroplastic/amyloplastic (Q0DEC8; curator inference); SSII-2, Soluble starch synthase 2-2, chloroplastic/amyloplastic (Q6Z2T8); SSII-1, Soluble starch synthase 2-1, chloroplastic/amyloplastic (Q7XE48)
- Paracidovorax citrulli (strain AAC00-1) (Acidovorax citrulli): glgA, Glycogen synthase (A1TRG5; by sequence model)
- Paracoccus denitrificans (strain Pd 1222): glgA, Glycogen synthase (A1BAE6; by sequence model)
- Paramagnetospirillum magneticum (strain ATCC 700264 / AMB-1) (Magnetospirillum magneticum): glgA, Glycogen synthase (Q2W5G0; by sequence model)
- Parasynechococcus marenigrum (strain WH8102): glgA, Glycogen synthase (Q7U7I2; by sequence model)
- Pasteurella multocida (strain Pm70): glgA, Glycogen synthase (Q9CN91; by sequence model)
- Pectobacterium atrosepticum (strain SCRI 1043 / ATCC BAA-672) (Erwinia carotovora subsp. atroseptica): glgA, Glycogen synthase (Q6CZK3; by sequence model)
- Pectobacterium carotovorum subsp. carotovorum (strain PC1): glgA, Glycogen synthase (C6DH76; by sequence model)
- Pelodictyon phaeoclathratiforme (strain DSM 5477 / BU-1): glgA, Glycogen synthase (B4SC83; by sequence model)
- Petrotoga mobilis (strain DSM 10674 / SJ95): glgA, Glycogen synthase (A9BG68; by sequence model)
- Photobacterium profundum (strain SS9): glgA, Glycogen synthase (Q6LKA1; by sequence model)
- Pisum sativum (Garden pea) (Lathyrus oleraceus): Granule-bound starch synthase 2, chloroplastic/amyloplastic (Q43093)
- Polaromonas naphthalenivorans (strain CJ2): glgA, Glycogen synthase (A1VL96; by sequence model)
- Prochlorococcus marinus (strain AS9601): glgA, Glycogen synthase (A2BQ90; by sequence model)
- Prochlorococcus marinus (strain MIT 9211): glgA, Glycogen synthase (A9BAW0; by sequence model)
- Prochlorococcus marinus (strain MIT 9215): glgA, Glycogen synthase (A8G3X5; by sequence model)
- Prochlorococcus marinus (strain MIT 9301): glgA, Glycogen synthase (A3PBY3; by sequence model)
- Prochlorococcus marinus (strain MIT 9303): glgA, Glycogen synthase (A2CAW5; by sequence model)
- Prochlorococcus marinus (strain MIT 9312): glgA, Glycogen synthase (Q31BS5; by sequence model)
- Prochlorococcus marinus (strain MIT 9313): glgA, Glycogen synthase (Q7V8F0; by sequence model)
- Prochlorococcus marinus (strain MIT 9515): glgA, Glycogen synthase (A2BVS2; by sequence model)
- Prochlorococcus marinus (strain NATL1A): glgA, Glycogen synthase (A2C167; by sequence model)
- Prochlorococcus marinus (strain NATL2A): glgA, Glycogen synthase (Q46LU1; by sequence model)
- Prochlorococcus marinus (strain SARG / CCMP1375 / SS120): glgA, Glycogen synthase (Q7VBP0; by sequence model)
- Prochlorococcus marinus subsp. pastoris (strain CCMP1986 / NIES-2087 / MED4): glgA, Glycogen synthase (Q7V275; by sequence model)
- Prosthecochloris aestuarii (strain DSM 271 / SK 413): glgA, Glycogen synthase (B4S584; by sequence model)
- Protochlamydia amoebophila (strain UWE25): glgA, Glycogen synthase (Q6MAS9; by sequence model)
- Pseudomonas aeruginosa (strain ATCC 15692 / DSM 22644 / CIP 104116 / JCM 14847 / LMG 12228 / 1C / PRS 101 / PAO1): glgA, Glycogen synthase (Q9I1V0; by sequence model)
- Pseudomonas fluorescens (strain ATCC BAA-477 / NRRL B-23932 / Pf-5): glgA, Glycogen synthase (Q4KCP0; by sequence model)
- Pseudomonas fluorescens (strain Pf0-1): glgA, Glycogen synthase (Q3KD65; by sequence model)
- Pseudomonas paraeruginosa (strain DSM 24068 / PA7) (Pseudomonas aeruginosa (strain PA7)): glgA, Glycogen synthase (A6V616; by sequence model)
- Pseudomonas putida (strain ATCC 47054 / DSM 6125 / CFBP 8728 / NCIMB 11950 / KT2440): glgA, Glycogen synthase (Q88FN9; by sequence model)
- Pseudomonas savastanoi pv. phaseolicola (strain 1448A / Race 6) (Pseudomonas syringae pv. phaseolicola (strain 1448A / Race 6)): glgA, Glycogen synthase (Q48JG9; by sequence model)
- Pseudomonas syringae pv. syringae (strain B728a): glgA, Glycogen synthase (Q4ZS46; by sequence model)
- Pseudomonas syringae pv. tomato (strain ATCC BAA-871 / DC3000): glgA, Glycogen synthase (Q880M9; by sequence model)
- Pseudothermotoga lettingae (strain ATCC BAA-301 / DSM 14385 / NBRC 107922 / TMO) (Thermotoga lettingae): glgA, Glycogen synthase (A8F720; by sequence model)
- Ralstonia nicotianae (strain ATCC BAA-1114 / GMI1000) (Ralstonia solanacearum): glgA, Glycogen synthase (Q8XT73; by sequence model)
- Rhizobium etli (strain ATCC 51251 / DSM 11541 / JCM 21823 / NBRC 15573 / CFN 42): glgA, Glycogen synthase (Q2K485; by sequence model)
- Rhizobium etli (strain CIAT 652): glgA, Glycogen synthase (B3Q001; by sequence model)
- Rhizobium johnstonii (strain DSM 114642 / LMG 32736 / 3841) (Rhizobium leguminosarum bv. viciae): glgA, Glycogen synthase (Q1MBS7; by sequence model)
- Rhizobium leguminosarum bv. trifolii (strain WSM2304): glgA, Glycogen synthase (B5ZQ47; by sequence model)
- Rhizobium meliloti (strain 1021) (Ensifer meliloti) (Sinorhizobium meliloti): glgA1, Glycogen synthase 1 (P58393); glgA2, Glycogen synthase 2 (P58394)
- Rhizobium rhizogenes (strain K84 / ATCC BAA-868) (Agrobacterium radiobacter): glgA, Glycogen synthase (B9JAA4; by sequence model)
- Rhizobium tropici: glgA, Glycogen synthase (Q9EUT5; by sequence model)
- Rhodopirellula baltica (strain DSM 10527 / NCIMB 13988 / SH1): glgA, Glycogen synthase (Q7UPY2; by sequence model)
- Rhodopseudomonas palustris (strain ATCC BAA-98 / CGA009): glgA, Glycogen synthase (Q6NCT7; by sequence model)
- Rhodopseudomonas palustris (strain BisA53): glgA, Glycogen synthase (Q07TH8; by sequence model)
- Rhodopseudomonas palustris (strain BisB18): glgA, Glycogen synthase (Q21BQ1; by sequence model)
- Rhodopseudomonas palustris (strain BisB5): glgA, Glycogen synthase (Q13EA7; by sequence model)
- Rhodopseudomonas palustris (strain HaA2): glgA, Glycogen synthase (Q2J308; by sequence model)
- Rhodopseudomonas palustris (strain TIE-1): glgA, Glycogen synthase (B3Q9C2; by sequence model)
- Rhodospirillum centenum (strain ATCC 51521 / SW): glgA, Glycogen synthase (B6IUD9; by sequence model)
- Rhodospirillum rubrum (strain ATCC 11170 / ATH 1.1.1 / DSM 467 / LMG 4362 / NCIMB 8255 / S1): glgA, Glycogen synthase (Q2RS50; by sequence model)
- Roseobacter denitrificans (strain ATCC 33942 / OCh 114) (Erythrobacter sp. (strain OCh 114)) (Roseobacter denitrificans): glgA, Glycogen synthase (Q165E4; by sequence model)
- Salmonella agona (strain SL483): glgA, Glycogen synthase (B5F8Q1; by sequence model)
- Salmonella arizonae (strain ATCC BAA-731 / CDC346-86 / RSK2980): glgA, Glycogen synthase (A9MMA3; by sequence model)
- Salmonella choleraesuis (strain SC-B67): glgA, Glycogen synthase (Q57IU1; by sequence model)
- Salmonella dublin (strain CT_02021853): glgA, Glycogen synthase (B5FKF4; by sequence model)
- Salmonella enteritidis PT4 (strain P125109): glgA, Glycogen synthase (B5R394; by sequence model)
- Salmonella heidelberg (strain SL476): glgA, Glycogen synthase (B4T867; by sequence model)
- Salmonella newport (strain SL254): glgA, Glycogen synthase (B4SVN2; by sequence model)
- Salmonella paratyphi A (strain AKU_12601): glgA, Glycogen synthase (B5BHH9; by sequence model)
- Salmonella paratyphi A (strain ATCC 9150 / SARB42): glgA, Glycogen synthase (Q5PM09; by sequence model)
- Salmonella paratyphi B (strain ATCC BAA-1250 / SPB7): glgA, Glycogen synthase (A9MTV1; by sequence model)
- Salmonella paratyphi C (strain RKS4594): glgA, Glycogen synthase (C0Q0K9; by sequence model)
- Salmonella schwarzengrund (strain CVM19633): glgA, Glycogen synthase (B4TY86; by sequence model)
- Salmonella typhi: glgA, Glycogen synthase (Q8Z232; by sequence model)
- Salmonella typhimurium (strain LT2 / SGSC1412 / ATCC 700720): glgA, Glycogen synthase (P05416)
- Serratia proteamaculans (strain 568): glgA, Glycogen synthase (A8GKU7; by sequence model)
- Shigella boydii serotype 18 (strain CDC 3083-94 / BS512): glgA, Glycogen synthase (B2U4G3; by sequence model)
- Shigella boydii serotype 4 (strain Sb227): glgA, Glycogen synthase (Q31VJ4; by sequence model)
- Shigella dysenteriae serotype 1 (strain Sd197): glgA, Glycogen synthase (Q32AV6; by sequence model)
- Shigella flexneri: glgA, Glycogen synthase (Q83PV4; by sequence model)
- Shigella flexneri serotype 5b (strain 8401): glgA, Glycogen synthase (Q0SZN5; by sequence model)
- Shigella sonnei (strain Ss046): glgA, Glycogen synthase (Q3YW96; by sequence model)
- Solanum tuberosum (Potato): Soluble starch synthase 1, chloroplastic/amyloplastic (P93568); SS3, Soluble starch synthase 3, chloroplastic/amyloplastic (Q43846); SS2, Granule-bound starch synthase 2, chloroplastic/amyloplastic (Q43847)
- Streptococcus agalactiae serotype III (strain NEM316): glgA, Glycogen synthase (Q8E5V5; by sequence model)
- Streptococcus agalactiae serotype Ia (strain ATCC 27591 / A909 / CDC SS700): glgA, Glycogen synthase (Q3K1K2; by sequence model)
- Streptococcus agalactiae serotype V (strain ATCC BAA-611 / 2603 V/R): glgA, Glycogen synthase (Q8E079; by sequence model)
- Streptococcus equi subsp. equi (strain 4047): glgA, Glycogen synthase (C0M712; by sequence model)
- Streptococcus equi subsp. zooepidemicus (strain H70): glgA, Glycogen synthase (C0MH77; by sequence model)
- Streptococcus gordonii (strain Challis / ATCC 35105 / BCRC 15272 / CH1 / DL1 / V288): glgA, Glycogen synthase (A8AYH0; by sequence model)
- Streptococcus mutans serotype c (strain ATCC 700610 / UA159): glgA, Glycogen synthase (Q8CWX0; by sequence model)
- Streptococcus pneumoniae (strain 70585): glgA, Glycogen synthase (C1C7B7; by sequence model)
- Streptococcus pneumoniae (strain ATCC 700669 / Spain 23F-1): glgA, Glycogen synthase (B8ZPW5; by sequence model)
- Streptococcus pneumoniae (strain ATCC BAA-255 / R6): glgA, Glycogen synthase (Q8DPS3; by sequence model)
- Streptococcus pneumoniae (strain CGSP14): glgA, Glycogen synthase (B2IPY4; by sequence model)
- Streptococcus pneumoniae (strain Hungary19A-6): glgA, Glycogen synthase (B1IBR0; by sequence model)
- Streptococcus pneumoniae (strain JJA): glgA, Glycogen synthase (C1CEB0; by sequence model)
- Streptococcus pneumoniae (strain P1031): glgA, Glycogen synthase (C1CKI7; by sequence model)
- Streptococcus pneumoniae (strain Taiwan19F-14): glgA, Glycogen synthase (C1CRM3; by sequence model)
- Streptococcus pneumoniae serotype 19F (strain G54): glgA, Glycogen synthase (B5E4N6; by sequence model)
- Streptococcus pneumoniae serotype 2 (strain D39 / NCTC 7466): glgA, Glycogen synthase (Q04KG5; by sequence model)
- Streptococcus pneumoniae serotype 4 (strain ATCC BAA-334 / TIGR4): glgA, Glycogen synthase (Q97QS5; by sequence model)
- Streptococcus sanguinis (strain SK36): glgA, Glycogen synthase (A3CM04; by sequence model)
- Streptococcus uberis (strain ATCC BAA-854 / 0140J): glgA, Glycogen synthase (B9DRS8; by sequence model)
- Sulfurihydrogenibium sp. (strain YO3AOP1): glgA, Glycogen synthase (B2V5P9; by sequence model)
- Synechococcus elongatus (strain ATCC 33912 / PCC 7942 / FACHB-805) (Anacystis nidulans R2): glgA, Glycogen synthase (Q935Y7; by sequence model)
- Synechococcus sp. (strain ATCC 27144 / PCC 6301 / SAUG 1402/1) (Anacystis nidulans): glgA, Glycogen synthase (Q5N1P1; by sequence model)
- Synechococcus sp. (strain CC9311): glgA, Glycogen synthase (Q0I9Y8; by sequence model)
- Synechococcus sp. (strain CC9605): glgA, Glycogen synthase (Q3AKK1; by sequence model)
- Synechococcus sp. (strain CC9902): glgA, Glycogen synthase (Q3AVF9; by sequence model)
- Synechococcus sp. (strain JA-2-3B'a(2-13)) (Cyanobacteria bacterium Yellowstone B-Prime): glgA2, Glycogen synthase 2 (Q2JKU0; by sequence model); glgA1, Glycogen synthase 1 (Q2JNM6; by sequence model)
- Synechococcus sp. (strain JA-3-3Ab) (Cyanobacteria bacterium Yellowstone A-Prime): glgA2, Glycogen synthase 2 (Q2JRJ4; by sequence model); glgA1, Glycogen synthase 1 (Q2JSZ9; by sequence model)
- Synechococcus sp. (strain RCC307): glgA, Glycogen synthase (A5GT38; by sequence model)
- Synechococcus sp. (strain WH7803): glgA, Glycogen synthase (A5GKI7; by sequence model)
- Synechocystis sp. (strain ATCC 27184 / PCC 6803 / Kazusa): glgA2, Probable glycogen synthase 2 (P72623); glgA1, Glycogen synthase 1 (P74521)
- Syntrophotalea carbinolica (strain DSM 2380 / NBRC 103641 / GraBd1) (Pelobacter carbinolicus): glgA, Glycogen synthase (Q3A0B8; by sequence model)
- Thermodesulfovibrio yellowstonii (strain ATCC 51303 / DSM 11347 / YP87): glgA, Glycogen synthase (B5YG91; by sequence model)
- Thermosipho africanus (strain TCF52B): glgA, Glycogen synthase (B7IFD0; by sequence model)
- Thermosipho melanesiensis (strain DSM 12029 / CIP 104789 / BI429): glgA, Glycogen synthase (A6LJ53; by sequence model)
- Thermosynechococcus vestitus (strain NIES-2133 / IAM M-273 / BP-1): glgA, Glycogen synthase (Q8DKU2; by sequence model)
- Thermotoga maritima (strain ATCC 43589 / DSM 3109 / JCM 10099 / NBRC 100826 / MSB8): glgA, Glycogen synthase (Q9WZZ7; by sequence model)
- Thermotoga petrophila (strain ATCC BAA-488 / DSM 13995 / JCM 10881 / RKU-1): glgA, Glycogen synthase (A5IIN8; by sequence model)
- Thermotoga sp. (strain RQ2): glgA, Glycogen synthase (B1LC39; by sequence model)
- Thermus caldophilus: glgA, Glycogen synthase (P58395; by sequence model)
- Thermus thermophilus (strain ATCC 27634 / DSM 579 / HB8): glgA, Glycogen synthase (Q5SMC5; by sequence model)
- Thermus thermophilus (strain ATCC BAA-163 / DSM 7039 / HB27): glgA, Glycogen synthase (Q72G68; by sequence model)
- Thioalkalivibrio sulfidiphilus (strain HL-EbGR7): glgA, Glycogen synthase (B8GNA4; by sequence model)
- Thiobacillus denitrificans (strain ATCC 25259 / T1): glgA, Glycogen synthase (Q3SH79; by sequence model)
- Treponema denticola (strain ATCC 35405 / DSM 14222 / CIP 103919 / JCM 8153 / KCTC 15104): glgA, Glycogen synthase (Q73MC7; by sequence model)
- Trichodesmium erythraeum (strain IMS101): glgA, Glycogen synthase (Q113E3; by sequence model)
- Trichormus variabilis (strain ATCC 29413 / PCC 7937) (Anabaena variabilis): glgA2, Glycogen synthase 2 (Q3M3R4; by sequence model); glgA1, Glycogen synthase 1 (Q3M9U1; by sequence model)
- Triticum aestivum (Wheat): WSSI-2, Starch synthase 1, chloroplastic/amyloplastic (Q43654)
- Variovorax paradoxus (strain S110): glgA, Glycogen synthase (C5CJ75; by sequence model)
- Vibrio atlanticus (strain LGP32) (Vibrio splendidus (strain Mel32)): glgA, Glycogen synthase (B7VM42; by sequence model)
- Vibrio cholerae serotype O1 (strain ATCC 39315 / El Tor Inaba N16961): glgA, Glycogen synthase (Q9KRB6; by sequence model)
- Vibrio cholerae serotype O1 (strain ATCC 39541 / Classical Ogawa 395 / O395): glgA, Glycogen synthase (A5F7G0; by sequence model)
- Vibrio cholerae serotype O1 (strain M66-2): glgA, Glycogen synthase (C3LN49; by sequence model)
- Vibrio parahaemolyticus serotype O3:K6 (strain RIMD 2210633): glgA, Glycogen synthase (Q87QX5; by sequence model)
- Vibrio vulnificus (strain CMCP6): glgA, Glycogen synthase (Q8DAR0; by sequence model)
- Vibrio vulnificus (strain YJ016): glgA, Glycogen synthase (Q7MJ50; by sequence model)
- Xanthomonas campestris pv. campestris (strain 8004): glgA, Glycogen synthase (Q4UZL8; by sequence model)
- Xanthomonas campestris pv. campestris (strain ATCC 33913 / DSM 3586 / NCPPB 528 / LMG 568 / P 25): glgA, Glycogen synthase (Q8PDD2; by sequence model)
- Xanthomonas citri pv. citri (strain 306): glgA, Glycogen synthase (Q8PQA3; by sequence model)
- Xanthomonas euvesicatoria pv. vesicatoria (strain 85-10) (Xanthomonas campestris pv. vesicatoria): glgA, Glycogen synthase (Q3BYI1; by sequence model)
- Xanthomonas oryzae pv. oryzae (strain KACC10331 / KXO85): glgA, Glycogen synthase (Q5H6Q4; by sequence model)
- Xanthomonas oryzae pv. oryzae (strain MAFF 311018): glgA, Glycogen synthase (Q2P9F6; by sequence model)
- Xanthomonas oryzae pv. oryzae (strain PXO99A): glgA, Glycogen synthase (B2SVT3; by sequence model)
- Yersinia enterocolitica serotype O:8 / biotype 1B (strain NCTC 13174 / 8081): glgA, Glycogen synthase (A1JSI5; by sequence model)
- Yersinia pestis: glgA, Glycogen synthase (Q8ZA78; by sequence model)
- Yersinia pestis (strain Pestoides F): glgA, Glycogen synthase (A4TQU9; by sequence model)
- Yersinia pestis bv. Antiqua (strain Angola): glgA, Glycogen synthase (A9R5M0; by sequence model)
- Yersinia pestis bv. Antiqua (strain Antiqua): glgA, Glycogen synthase (Q1C1E2; by sequence model)
- Yersinia pestis bv. Antiqua (strain Nepal516): glgA, Glycogen synthase (Q1CDL6; by sequence model)
- Yersinia pseudotuberculosis serotype I (strain IP32953): glgA, Glycogen synthase (Q664I5; by sequence model)
- Yersinia pseudotuberculosis serotype IB (strain PB1/+): glgA, Glycogen synthase (B2K6F8; by sequence model)
- Yersinia pseudotuberculosis serotype O:1b (strain IP 31758): glgA, Glycogen synthase (A7FNX2; by sequence model)
- Yersinia pseudotuberculosis serotype O:3 (strain YPIII): glgA, Glycogen synthase (B1JHY0; by sequence model)

Literature: PMID:13760681, PMID:4317490, PMID:38487862, PMID:14298833, PMID:14304835
